capsiate
Mus musculus, Comparative Toxicogenomics Database, MeSH C470213

Capsiate results in increased expression of protein:
- Igf1 (PMID 17307377)
